MNXR157680: Galactolipid galactosyltransferase(14:0/16:0)

Reaction: Digalactosyl-diacylglycerol(14:0/16:0) (MNXM1092838) + 1,2-Diacyl-sn-glycerol (1-(9Z)-octadecenoyl,2-(9Z)-hexadecenoyl, 18:1(9Z)/16:1(9Z)) (MNXM147343) = 1,2-Diacyl-3-O-galactosyl-sn-glycerol(14:0/16:0) (MNXM1093362) + Monogalactosyldiacylglycerol (1-(9Z)-octadecenoyl,2-(9Z)-hexadecenoyl, 18:1(9Z)/16:1(9Z)) (MNXM147159)
Not balanced or not checked.
Compounds:
- Digalactosyl-diacylglycerol(14:0/16:0) (MNXM1092838; biggM:dgdg140160)
- 1,2-Diacyl-sn-glycerol (1-(9Z)-octadecenoyl,2-(9Z)-hexadecenoyl, 18:1(9Z)/16:1(9Z)) (MNXM147343; biggM:12dgr1819Z1619Z)
- 1,2-Diacyl-3-O-galactosyl-sn-glycerol(14:0/16:0) (MNXM1093362; biggM:mgdg140160)
- Monogalactosyldiacylglycerol (1-(9Z)-octadecenoyl,2-(9Z)-hexadecenoyl, 18:1(9Z)/16:1(9Z)) (MNXM147159; biggM:mgdg1819Z1619Z)

The same reaction in each source database:
- BiGG GGGT_MYRS_PALM_5_c (Galactolipid galactosyltransferase(14:0/16:0)): 1,2-Diacyl-sn-glycerol (1-(9Z)-octadecenoyl,2-(9Z)-hexadecenoyl, 18:1(9Z)/16:1(9Z)) + Digalactosyl-diacylglycerol(14:0/16:0) = Monogalactosyldiacylglycerol (1-(9Z)-octadecenoyl,2-(9Z)-hexadecenoyl, 18:1(9Z)/16:1(9Z)) + 1,2-Diacyl-3-O-galactosyl-sn-glycerol(14:0/16:0)
